# tryptophan 5-brominase (NADPH)
EC 1.14.19.82
Class: Oxidoreductases > Acting on paired donors, with incorporation or reduction of molecular oxygen > With oxidation of a pair of donors resulting in the reduction of O2 to two molecules of water
Systematic name: L-tryptophan:NADPH oxidoreductase (5-brominating)
Also called: sktB (gene name); aetF (gene name)

Reaction
L-tryptophan + NADPH + bromide + O2 + H+ = 5-bromo-L-tryptophan + NADP+ + 2 H2O

Reactions in KEGG
L-Tryptophan + NADPH + Bromide + Oxygen + H+ <=> 5-Bromo-L-tryptophan + NADP+ + 2 H2O (R13631)

Substrates
L-tryptophan; NADPH; bromide; O2; H+

Products
5-bromo-L-tryptophan; NADP+; H2O

Comment
Contains FAD. The enzyme was isolated from the cyanobacteria Nostoc punctiforme and Aetokthonos hydrillicola. Unlike most other described tryptophan halogenases, the enzyme is self-sufficient and does not require a flavin reductase (single component halogenase). The enzyme from Aetokthonos hydrillicola also catalyses a second bromination reaction at the 7 position. cf. EC 1.14.19.58, tryptophan 5-halogenase.

Orthologs
tryptophan 5-brominase (NADPH) (sktB, K28724)
tryptophan 5-brominase (NADPH) (aetF, K28723)

History
EC 1.14.19.82 created 2025

References
Breinlinger S et al. Hunting the eagle killer: A cyanobacterial neurotoxin causes vacuolar myelinopathy. Science 371:371/6536/eaax9050 (2021) PMID:33766860
Adak S et al. From Tryptophan to Toxin: Nature's Convergent Biosynthetic Strategy to Aetokthonotoxin. J Am Chem Soc 144:2861-2866 (2022) PMID:35142504
Gafe S and Niemann HH. Structural basis of regioselective tryptophan dibromination by the single-component flavin-dependent halogenase AetF. Acta Crystallogr D Struct Biol 79:596-609 (2023) PMID:37314407
Chen CC et al. Structural and molecular insights of two unique enzymes involved in the biosynthesis of a natural halogenated nitrile. FEBS J 291:5123-5132 (2024) PMID:39308083
Adak S et al. Single-Enzyme Conversion of Tryptophan to Skatole and Cyanide Expands the Mechanistic Competence of Diiron Oxidases. J Am Chem Soc 147:6326-6331 (2025) PMID:39939147
